MNXR194267: reaction in the MetaNetX namespace

Reaction: PMF (MNXM01) [side 1] + an L-amino acid tripeptide (MNXM1133228) [side 1] = PMF (MNXM01) [side 2] + an L-amino acid tripeptide (MNXM1133228) [side 2]
Mass and charge balanced. Transport between compartments.
Compounds:
- PMF (MNXM01; mnx:PMF), H, charge 1, SMILES [H+]
- an L-amino acid tripeptide (MNXM1133228; chebi:155837), C6H8N3O4*3, charge 0, SMILES [*][C@H]([NH3+])C(=O)N[C@@H]([*])C(=O)N[C@@H]([*])C(=O)[O-]

The same reaction in each source database:
- Rhea 64400: an L-amino acid tripeptide(out) + H(+)(out) = an L-amino acid tripeptide(in) + H(+)(in)
